Generation of Tn5 transposon vector pTN-XU for random mutagenesis of Z
Use of a Tn5-based transposon system to create a cost-effective Zymomonas mobilis for ethanol production from lignocelluloses. Xi Zhang, et al. Microb Cell Fact. 2013;12:41-41. PMC3668280, F10

Generation of Tn5 transposon vector pTN-XU for random mutagenesis of Z. mobilis. The xylA/xylB/talB/tktA operon for adding a metabolic pathway for Z. mobilis to utilize xylose was inserted into the SalI site to create pTN-XU. This plasmid contains SfiI recognized sequences flanking the mosaic end (ME) sites, which are specifically recognized by the EZ-Tn5 transposase.
